oxalatosuccinate(3-) (Homo sapiens): relations recorded in Recon X
Pathway Commons derived these pairs by rule from the database's reactions. Any PMIDs belong to those reactions, and may not test the pair.

oxalatosuccinate(3-) is produced from 2-oxoglutarate(2-) [PMID 9866202, 16489927]; isocitrate(3-) [PMID 9866202, 10521434, 16489927, 18484410].
oxalatosuccinate(3-) is used to produce 2-oxoglutarate(2-) [PMID 9866202, 16489927]; isocitrate(3-) [PMID 9866202, 10521434, 16489927, 18484410].